Spondyloepiphyseal dysplasia, Maroteaux type
KEGG disease H02186
Also called: Pseudo-Morquio syndrome type 2
Category: Congenital malformation

Spondylo-epiphyseal dysplasia (SED), Maroteaux type, also known as pseudo-Morquio syndrome type 2, is an autosomal dominant chondrodysplasia characterized by short stature with marked shortening of the trunk, and brachydactyly. Facial deformities, ocular changes, and neurodevelopmental abnormalities are absent. It is caused by TRPV4 mutations.

Genes:
TRPV4 (transient receptor potential cation channel subfamily V member 4)

Parent group:
Spondyloepiphyseal dysplasia

Classification:
Human diseases in ICD-11 classification > 20 Developmental anomalies > Multiple developmental anomalies or syndromes > LD24  Syndromes with skeletal anomalies as a major feature

Cross-references:
ICD-11: LD24.3
MeSH: C563218
OMIM: 184095

References:
Nishimura G et al. Spondylo-epiphyseal dysplasia, Maroteaux type (pseudo-Morquio syndrome type 2), and parastremmatic dysplasia are caused by TRPV4 mutations. Am J Med Genet A 152A:1443-9 (2010) doi:10.1002/ajmg.a.33414
